bullatacin
Homo sapiens, Comparative Toxicogenomics Database, MeSH C061022

Bullatacin results in increased activity of protein:
- CASP3 (PMID 29991444)

Interactions in context:
- ND1 gene mutant form promotes the reaction [bullatacin results in increased activity of CASP3 protein] (PMID 29991444)
- ND1 gene mutant form results in increased susceptibility to bullatacin (PMID 29991444)

Effects on cell and tissue processes:
- bullatacin results in decreased aerobic respiration, in Bone and Bones, Cell Line, Tumor (PMID 29991444)
- bullatacin results in decreased aerobic respiration, in A549 Cells (PMID 29991444)
- ND1 gene mutant form promotes the reaction [bullatacin results in decreased aerobic respiration], in Bone and Bones, Cell Line, Tumor (PMID 29991444)
- ND1 gene mutant form promotes the reaction [bullatacin results in decreased aerobic respiration], in A549 Cells (PMID 29991444)
